adenosylcobalamin biosynthesis I (anaerobic)

Source: MetaCyc pathway diagram

Identifier: PWY-5507

Processes:
1. H2O + 4 porphobilinogen => preuroporphyrinogen + 4 ammonium
   catalysed by: HemC (needs or is activated by dipyrromethane) (inhibited by PLP, sodium tetrahydridoborate); porphobilinogen deaminase [chloroplast] (needs or is activated by dipyrromethane [chloroplast]) (inhibited by hydroxylamine [chloroplast], ammonia [chloroplast], Na+ [chloroplast], K+ [chloroplast], Zn2+ [chloroplast], Cd2+ [chloroplast], Co2+ [chloroplast], Hg2+ [chloroplast], Ag+ [chloroplast], 2-bromoporphobilinogen [chloroplast]); HMBS; HemC (inhibited by I2, N-ethylmaleimide, p-chloromercuribenzoate, Hg2+)
2. preuroporphyrinogen => uroporphyrinogen-III + H2O
   catalysed by: uroporphyrinogen III synthase; UROS; uroporphyrinogen III synthase [chloroplast]; uroporphyrinogen III cosynthetase (inhibited by ammonium chloride, potassium chloride, sodium sulfate, sodium chloride, Mg2+); HemD
3. uroporphyrinogen-III + SAM => precorrin-1 + SAH + H+
   catalysed by: CorA; CysG; YKR069W; CobA (inhibited by uroporphyrinogen-III)
4. precorrin-1 + SAM => SAH + precorrin-2
   catalysed by: CobA (inhibited by SAH); YKR069W; CysG; CorA
5. NAD+ + precorrin-2 => sirohydrochlorin + 2 H+ + NADH
   catalysed by: SirC; CysG; MET8
6. sirohydrochlorin + Co2+ => cobalt-sirohydrochlorin + 2 H+
   catalysed by: CbiK; CbiX
7. cobalt-sirohydrochlorin + SAM => cobalt-factor III + SAH + H+
   catalysed by: CbiL
8. cobalt-factor III + A(H2) => A + cobalt-precorrin-3
   catalysed by: cobalt-precorrin 3 methyltransferase [multifunctional]
9. SAM + cobalt-precorrin-3 => SAH + cobalt-precorrin-4
   catalysed by: cobalt-precorrin 3 methyltransferase [multifunctional]; CbiH
10. SAM + cobalt-precorrin-4 => H+ + SAH + cobalt-precorrin-5A
   catalysed by: CbiF
11. cobalt-precorrin-5A + H2O => H+ + cobalt-precorrin-5B + acetaldehyde
   catalysed by: CbiG
12. cobalt-precorrin-5B + SAM => SAH + cobalt-precorrin-6A
   catalysed by: CbiD
13. cobalt-precorrin-6A + NADH => cobalt-precorrin-6B + NAD+
   catalysed by: CbiJ
14. SAM + cobalt-precorrin-6B + H+ => SAH + cobalt-precorrin-7 + CO2
   catalysed by: CbiT
15. SAM + cobalt-precorrin-7 => cobalt-precorrin-8 + SAH
   catalysed by: CbiE
16. cobalt-precorrin-8 => cobyrinate + H+
   catalysed by: CbiC
17. 2 5-aminolevulinate => porphobilinogen + 2 H2O + H+
   catalysed by: HemB (needs or is activated by K+, Rb+, Li+, ammonium) (inhibited by heme b, p-chloromercuribenzoate, Mn2+, pyridoxal, PLP, protoporphyrin IX, hydrogen cyanide, Mg2+, pyridoxamine); HemB (needs or is activated by Zn2+) (inhibited by Mg2+, o-phenanthroline); HemB; ALADH
18. 2 H2O + 2 gln + cobyrinate + 2 ATP => 2 ADP + cob(II)yrinate a,c-diamide + 2 phosphate + 2 H+ + 2 glu
   catalysed by: CbiA; CobB
19. a [reduced flavoprotein] + 2 cob(II)yrinate a,c-diamide-[corrinoid adenosyltranferase] => 2 cob(I)yrinate a,c-diamide-[corrinoid adenosyltranferase] + an [oxidized flavoprotein] + 2 H+
   catalysed by: FldA; cob(II)yrinate a,c-diamide reductase; CobR
20. ATP + riboflavin => ADP + H+ + FMN
   catalysed by: riboflavin kinase [mitochondrial inner membrane]; RibC; riboflavin kinase; RibF; bifunctional riboflavin kinase / FMN adenylyltransferase
21. NAD(P)H + FMN + 2 H+ => FMNH2 + NAD(P)+
   catalysed by: Fre; NdmD; Fre (inhibited by AMP, lumichrome, NADP+, FAD)
22. O2 + FMNH2 => dialurate + D-erythrose 4-phosphate + 5,6-dimethylbenzimidazole
   catalysed by: BluB
23. 5,6-dimethylbenzimidazole + NaMN => nicotinate + α-ribazole 5'-phosphate + H+
   catalysed by: nicotinate D-ribonucleotide:phenol phospho-D-ribosyltransferase (ArsB, ArsA); CobU; CobT
24. thr + ATP => H+ + L-threonine 3-O-phosphate + ADP
   catalysed by: PduX
25. H+ + L-threonine 3-O-phosphate => CO2 + (R)-1-amino-2-propanol O-2-phosphate
   catalysed by: CobC; CobD
26. 4 ATP + 4 gln + 4 H2O + adenosyl-cobyrinate a,c-diamide => 4 H+ + 4 phosphate + 4 ADP + adenosylcobyrate + 4 glu
   catalysed by: CobQ; CbiP
27. ATP + (R)-1-amino-2-propanol O-2-phosphate + adenosylcobyrate => H+ + phosphate + adenosyl-cobinamide phosphate + ADP
   catalysed by: CbiB [plasma membrane]; CobD (needs or is activated by Mg2+); CbiB
28. GTP + H+ + adenosyl-cobinamide phosphate => adenosylcobinamide-GDP + diphosphate
   catalysed by: CobP; CobU; CobY
29. adenosylcobinamide-GDP + α-ribazole 5'-phosphate => GMP + H+ + adenosylcobalamin 5'-phosphate
   catalysed by: CobS [plasma membrane]; CobV
30. adenosylcobalamin 5'-phosphate + H2O => adenosylcobalamin + phosphate
   catalysed by: CbiS; CobZ; CobC
31. a [corrinoid adenosyltransferase] + cob(II)yrinate a,c-diamide => cob(II)yrinate a,c-diamide-[corrinoid adenosyltranferase]
32. glu + a tRNAglu + ATP => an L-glutamyl-[tRNAGlu] + diphosphate + AMP
   catalysed by: GltX; GltX (needs or is activated by Zn2+, Mg2+) (inhibited by 5'-O-[N-(L-glutamyl)-sulfamoyl] adenosine, glutamyl-β-ketophosphonate-adenosine)
33. NADPH + an L-glutamyl-[tRNAGlu] + H+ => a tRNAglu + (S)-4-amino-5-oxopentanoate + NADP+
   catalysed by: HEMA2; GluTR; HemA
34. (S)-4-amino-5-oxopentanoate => 5-aminolevulinate
   catalysed by: HemL (needs or is activated by PLP) (inhibited by gabaculine, carboxymethoxylamine); HemL; GSA-AM
35. 2 ATP + 2 cob(I)yrinate a,c-diamide-[corrinoid adenosyltranferase] => 2 triphosphate + 2 a [corrinoid adenosyltransferase] + 2 adenosyl-cobyrinate a,c-diamide
